Candidate Homo sapiens genes, from OCR of the figure and alias matching: ADO, ADA, PNP

Caption: Synthesis, release, and metabolism of intra- and extra-cellular purines. Purine nucleotides are produced in cells by de novo synthesis and the salvage pathway, which recycles nucleosides and purine bases, also deriving from the turnover of nucleic acids, especially RNA []. Nucleotides (here, we consider mainly ATP) are released from virtually all cells in physiological conditions by different types of stimulation; additionally, cell damage and membrane leakage determine a huge purine increase in the extracellular fluid [–]. Besides secretory mechanisms typical of nervous cells, ATP release is mediated by connexin/pannexin hemichannels, facilitated diffusion by nucleotide-specific ATP-binding cassette transporters, and multiple organic anion transporters. Also, adenosine, in particular stress conditions, is released into the extracellular fluid by transporters; the principal function of which is, however, to bring adenosine back into the cells. The nucleoside transport system comprises equilibrative (ENTs) and concentrative transporters (CNTs) [, ] in mammalian cells. Thus, nucleosides are transported by ENTs in both directions depending on their concentration gradient across the plasma membrane, whereas the transport by CNTs is coupled to the concentration gradient of sodium ions. Finally, outside the cells, purines are catabolized thanks to the activity of membrane (ecto-enzymes) and soluble enzymes similar to those involved in the metabolism and salvage pathway of intracellular purines. Among the cell surface-expressed enzymes, the ecto-nucleotidase 1 (also known as CD39) efficiently hydrolyzes ATP to AMP, whereas the ecto-nucleotidases 2 or 3 and 8 lead to a sustained or transient ADP accumulation, respectively. Then, AMP produced from ATP and ADP degradation is further metabolized by ecto-5′-nucleotidase (also known as CD73) into adenosine. Finally, adenosine is inactivated via inosine into hypoxanthine by the tandem action of cell surface-located adenosine deaminase and purine nucleoside phosphorylase or, in part, is transported into the cell to replenish adenine nucleotide pool [, ]. Abbreviations: ABCPs, ATP-binding cassette proteins; ADA, adenosine deaminase; AdeSuc, adenyl-succinate synthase; HGPRT, hypoxanthine/guanine ribosyltransferase; NSkase, nucleoside kinase; NTPDase, Nucleotidase; 5-NT, 5’-nucleotidase; AMPDA, AMP deaminase; PNP, purine nucleoside phosphorylase; GUADA, guanine deaminase; XO, xanthine oxidase
Paper: Adult mesenchymal stem cells: is there a role for purine receptors in their osteogenic differentiation?. Marzia Carluccio, et al. Purinergic Signal. 2020 Sep;16(3):263-287. PMC7524949, F2
Pathway figure: Synthesis, release, and metabolism of intra- and extra-cellular purines
